Organism: Mus musculus

Ligands in cell-cell communication lists:
Gzmb (Granzyme B(G,H)): listed by Cain 2020, OmniPath ligrecextra

Receptor: Pgrmc1
Protein name: Membrane-associated progesterone receptor component 1